D-gluconate + FAD + H(+) = 2-dehydro-D-gluconate + FADH2
Rhea reaction RHEA:30779

Left side:
- D-gluconate: CHEBI:18391; formula C6H11O7, charge -1; SMILES O=C([O-])[C@H](O)[C@@H](O)[C@H](O)[C@H](O)CO
- FAD [FAD(3−)]: CHEBI:57692; formula C27H30N9O15P2, charge -3; SMILES Cc1cc2nc3c(=O)[n-]c(=O)nc-3n(C[C@H](O)[C@H](O)[C@H](O)COP(=O)([O-])OP(=O)([O-])OC[C@H]3O[C@@H](n4cnc5c(N)ncnc54)[C@H](O)[C@@H]3O)c2cc1C
- H(+) [hydron]: CHEBI:15378; formula H, charge 1; SMILES [H+]
Right side:
- 2-dehydro-D-gluconate: CHEBI:16808; formula C6H9O7, charge -1; SMILES O=C([O-])C(=O)[C@@H](O)[C@H](O)[C@H](O)CO
- FADH2 [FADH2(2−)]: CHEBI:58307; formula C27H33N9O15P2, charge -2; SMILES Cc1cc2c(cc1C)N(C[C@H](O)[C@H](O)[C@H](O)COP(=O)([O-])OP(=O)([O-])OC[C@H]1O[C@@H](n3cnc4c(N)ncnc43)[C@H](O)[C@@H]1O)c1[nH]c(=O)[nH]c(=O)c1N2
Reaction SMILES (left to right): O=C([O-])[C@H](O)[C@@H](O)[C@H](O)[C@H](O)CO.CC1=CC2=C(C=C1C)N(C[C@H](O)[C@H](O)[C@H](O)COP(=O)([O-])OP(=O)([O-])OC[C@H]1O[C@@H](N3C=NC4=C3N=CN=C4N)[C@H](O)[C@@H]1O)C1=NC(=O)[N-]C(=O)C1=N2.[H+]>>O=C([O-])C(=O)[C@@H](O)[C@H](O)[C@H](O)CO.CC1=CC2=C(C=C1C)N(C[C@H](O)[C@H](O)[C@H](O)COP(=O)([O-])OP(=O)([O-])OC[C@H]1O[C@@H](N3C=NC4=C3N=CN=C4N)[C@H](O)[C@@H]1O)C1=C(N2)C(=O)NC(=O)N1
Status: approved, chemically balanced.
Cross-references: KEGG R01741
